Functional roles, each with the reactions it catalyses.

Xanthosine phosphorylase (EC 2.4.2.1)
  Phosphate + Adenosine <=> Adenine + Ribose 1-phosphate (rxn01138)
  Phosphate + Inosine <=> HYXN + Ribose 1-phosphate (rxn01358)
  Phosphate + Deoxyguanosine <=> Guanine + deoxyribose-1-phosphate (rxn01446)
  Phosphate + Guanosine <=> Guanine + Ribose 1-phosphate (rxn01548)
  Phosphate + Xanthosine <=> XAN + Ribose 1-phosphate (rxn01649)
  Phosphate + Deoxyadenosine <=> Adenine + deoxyribose-1-phosphate (rxn01859)
  Phosphate + Deoxyinosine <=> HYXN + deoxyribose-1-phosphate (rxn01985)
Xanthosine permease
  H+ [outside] + Xanthosine [outside] <=> H+ [inside] + Xanthosine [inside] (rxn05680)

The SEED subsystem above is Xanthosine utilization (xap region).
Class: Nucleosides and Nucleotides > Purines